SynGO synapse annotation of Cplx1
GO-CAM causal activity model. Organism: Rattus norvegicus.
Rationale: Pre-embedding immuno-EM indicates immunoreactivity for Complexin-1 in dendrites and dendritic spines in different synapse types and brain regions. EM localization indicates that a larger proportion of the protein may be associated to membranes (in comparison to the subcellular fractionation, where most of the synaphins are in the soluble, cytosolic fraction - Referenced to SynGO annotation #577). monoclonal antibodies (mAbs) specific to synaphin 2 (7B8) were generated in the study. No KO control. 31/5/2017 Pim - Authors state: " Postsynaptic densities at the spines and dendritic shafts occasionally disclosed intense labeling.". Experimental description: Wistar female rats at the age of two months were anesthetized...

Annotated activities:
1. activity of Cplx1 [electron microscopy, immunodetection assay: PMID 10430466]
   occurs in: postsynapse (part of hippocampal formation) [PMID 10430466]
2. activity of Cplx1 [electron microscopy, immunodetection assay: PMID 10430466]
   occurs in: postsynapse (part of neocortex) [PMID 10430466]

Gene products: Cplx1